# References for The Chalcogen-bonded Tellane Anion Carrier (CBT-AC) Family (TC 2.B.43)

Docker, A., T.G. Johnson, H. Kuhn, Z. Zhang, and M.J. Langton. (2023). Multistate Redox-Switchable Ion Transport Using Chalcogen-Bonding Anionophores. J. Am. Chem. Soc. 145: 2661-2668.
Lee, L.M., M. Tsemperouli, A.I. Poblador-Bahamonde, S. Benz, N. Sakai, K. Sugihara, and S. Matile. (2019). Anion Transport with Pnictogen Bonds in Direct Comparison with Chalcogen and Halogen Bonds. J. Am. Chem. Soc. [Epub: Ahead of Print]